Participants:
- (E)-4-hydroxynon-2-enal: CHEBI:58968; formula C9H16O2, charge 0; SMILES CCCCCC(O)/C=C/C=O
- O2 [dioxygen]: CHEBI:15379; formula O2, charge 0; SMILES O=O
- H2O [water]: CHEBI:15377; formula H2O, charge 0; SMILES O
- (E)-4-hydroxynon-2-enoate: CHEBI:142920; formula C9H15O3, charge -1; SMILES CCCCCC(O)/C=C/C(=O)[O-]
- H2O2 [hydrogen peroxide]: CHEBI:16240; formula H2O2, charge 0; SMILES OO
- H(+) [hydron]: CHEBI:15378; formula H, charge 1; SMILES [H+]
Reaction SMILES (left to right): [H]C(=O)/C=C/C(O)CCCCC.O=O.[H]O[H]>>CCCCCC(O)/C=C/C(=O)[O-].[H]OO[H].[H+]
Status: approved, chemically balanced.

Enzymes curated in Swiss-Prot (1 proteins, 1 organisms):
- Arabidopsis thaliana (Mouse-ear cress): AAO4, Aldehyde oxidase 4 (Q7G191; experimental; PMID:28188272)

Literature: PMID:28188272

These participants make up RHEA:58988: (E)-4-hydroxynon-2-enal + O2 + H2O = (E)-4-hydroxynon-2-enoate + H2O2 + H(+)
Gene Ontology function: GO:0004031 aldehyde oxidase activity
Specific form of: an aldehyde + O2 + H2O = a carboxylate + H2O2 + H(+) (RHEA:16829)
